MNXR144674: thiazole phosphate synthesis (ribose 5-phosphate), yeast-specifc

Reaction: alpha-D-ribofuranose 5-phosphate + O-acetyl-L-homoserine + glycine + L-cysteine = CO2 + 4-aminobutanoate + pyruvate + acetate + NH4(+) + 4-methyl-5-(2-phosphooxyethyl)-thiazole + 3 H2O
Not balanced or not checked.

The same reaction in each source database:
- ModelSEED rxn09630 (thiazole phosphate synthesis (ribose 5-phosphate), yeast-specifc; THZPSN2_SC): Glycine + H+ + L-Cysteine + ribose-5-phosphate + O-Acetyl-L-homoserine = 3 H2O + CO2 + NH3 + Pyruvate + Acetate + GABA + 4-Methyl-5--2-phosphoethyl-thiazole
